An enzyme

Reaction:
4-acetamidobutanoate + H2O = acetate + 4-aminobutanoate

Reactions in KEGG:
5-Acetamidopentanoate + H2O <=> Acetate + 5-Aminopentanoate (R02276)
4-Aminobutanoate + Acetate <=> 4-Acetamidobutanoate + H2O (R01987)

Substrates:
4-acetamidobutanoate; H2O

Products:
acetate; 4-aminobutanoate

Pathways:
Lysine degradation (map00310)
Arginine and proline metabolism (map00330)
Metabolic pathways (map01100)

Name of this enzyme: 4-acetamidobutyrate deacetylase
EC 3.5.1.63
Class: Hydrolases > Acting on carbon-nitrogen bonds, other than peptide bonds > In linear amides
Systematic name: 4-acetamidobutanoate amidohydrolase

Comment:
Also acts on N-acetyl-beta-alanine and 5-acetamidopentanoate.

History:
EC 3.5.1.63 created 1989

References:
Haywood GW and Large PJ. 4-Acetamidobutyrate deacetylase in the yeast Candida boidinii grown on putrescine or spermidine as sole nitrogen source and its probable role in polyamine catabolism. J Gen Microbiol 132:7-14 (1986)
